A KEGG ortholog group

Pathways:
Nonribosomal peptide structures (map01054)

Functional classification:
KEGG Orthology (KO) > Brite Hierarchies > Protein families: metabolism > Polyketide biosynthesis proteins
Polyketide biosynthesis proteins > Nonribosomal peptide synthetase (NRPS) > Linear NRPS > Pristinamycin I synthetase

This ortholog is pristinamycin I synthase 3 and 4.
KEGG ortholog K16118
Symbol: snbDE

References:
Thibaut D et al. Purification of peptide synthetases involved in pristinamycin I biosynthesis. J Bacteriol 179:697-704 (1997) PMID:9006023
de Crecy-Lagard V et al. Pristinamycin I biosynthesis in Streptomyces pristinaespiralis: molecular characterization of the first two structural peptide synthetase genes. J Bacteriol 179:705-13 (1997) PMID:9006024
